gnl3 (ZFIN:ZDB-GENE-030131-616)
GO-CAM causal activity model. Organism: Danio rerio.

Annotated activities:
- gnl3 acts causally upstream of or within regulation of neuron differentiation [PMID 21565180]
- gnl3 acts causally upstream of or within regulation of exit from mitosis [PMID 21565180]
- gnl3 acts causally upstream of or within neural retina development [PMID 21565180]
- gnl3 acts causally upstream of or within exonucleolytic trimming to generate mature 3'-end of 5.8S rRNA from tricistronic rRNA transcript (SSU-rRNA, 5.8S rRNA, LSU-rRNA) [PMID 24211311]